Cbln1 (MGI:MGI:88281)
Organism: Mus musculus
Type: Gene Ontology causal activity model

Annotated activities:
- Cbln1 has identical protein binding; input Cbln1 [physical interaction: PMID 10964938]
- Cbln1 acts causally upstream of or within protein secretion (occurs in cerebellar granule cell; input Cbln3) [mutant phenotype: PMID 17331201]
- Cbln1 acts causally upstream of or within protein secretion (occurs in cerebellar granule cell) [mutant phenotype: PMID 17030622]
- Cbln1 acts causally upstream of or within positive regulation of synapse assembly [genetic interaction: PMID 21356198]
- Cbln1 has protein binding; input Cbln2 [physical interaction: PMID 17331201]
- Cbln1 has protein binding; input Nrxn1 [physical interaction: PMID 21356198]
- Cbln1 has protein binding; input Cbln4 [physical interaction: PMID 17331201]
- Cbln1 has protein binding; input Cbln3 [physical interaction: PMID 17030622]
- Cbln1 has protein binding; input Nrxn2 [physical interaction: PMID 21356198]
Other statements:
- CNS neuron (sensu Vertebrata)
- Cbln1 (located in synapse (part of cerebellar granule cell; part of cerebellum)) [direct assay: PMID 17331201]
- Cbln1 (located in synapse (part of cerebellum; part of Purkinje cell)) [direct assay: PMID 17331201]